CTSS: pathway-derived functional interactions
Reactome functional interaction network. Organism: Homo sapiens.

- CTSS acts on [catalysis] CD74, HLA-DPA1, HLA-DPB1, HLA-DQA1, HLA-DQA2, HLA-DQB1, HLA-DQB2, HLA-DRA, HLA-DRB1, HLA-DRB3, HLA-DRB4, HLA-DRB5, HSPG2, TLR7, TLR9.
- CTSS is acted on by [expression control] CEBPB, TFAP2A.